Reaction: Chondroitin sulfate A (GalNAc4S-GlcA), degradation product 4 + sulfate = Chondroitin sulfate A (GalNAc4S-GlcA), degradation product 3 + H2O
Not balanced or not checked.
Compounds:
- Chondroitin sulfate A (GalNAc4S-GlcA), degradation product 4 (MNXM10937; biggM:cs_a_deg4)
- sulfate (MNXM58; chebi:16189), O4S, charge -2, SMILES O=S(=O)([O-])[O-]
- Chondroitin sulfate A (GalNAc4S-GlcA), degradation product 3 (MNXM8399; biggM:cs_a_deg3)
- H2O (WATER; mnx:WATER), H2O, charge 0, SMILES [H]O[H]

The same reaction in each source database:
- BiGG: Chondroitin sulfate A (GalNAc4S-GlcA), degradation product 4 + H+ + Sulfate = Chondroitin sulfate A (GalNAc4S-GlcA), degradation product 3 + H2O H2O

Names: N-acetylgalactosamine-4-sulfatase, lysosomal

Source identifiers: BiGG S4TASE2ly
MetaNetX MNXR104180
